Caption: A simplified model of the transcriptional network of JA signaling involved in MIA biosynthesis in C. roseus. Boxes with straight lines indicate regulator genes, including promoter regions. Black arrows indicate upregulation, and T-shaped lines indicate inhibition. Broken lines show indirect or undetermined steps possibly involved in uncharacterized proteins or unidentified regulation. GES, IS, and 7DLH marked in the green box work in the iridoid pathway to synthesize loganic acid in internal phloem-associated parenchyma (IPAP), while D4H and DAT marked in the blue box function in the biosynthesis of vindoline in laticifers/idioblasts. The relationship between tissue/cell-specific regulation of enzyme genes and JA-responsive TFs remains unknown. Secologanin, tryptamine, strictosidine, tabersonine, and desacetoxyvindoline are synthesized in the upper or lower epidermis by SLS, STR, SGD, 16OMT, and TDC marked in the yellow boxes. Possible feedback regulation via MYC2 TF, which is known to regulate the expression of its own and JAZ genes, is shown. It is still unknown whether the expression of other genes such as BIS, WRKY1, and MAPKKK1 is directly regulated by MYC2. BIS and ORCA genes are clustered in the same C. roseus genome scaffolds, scaffold_135 and scaffold_158, respectively. Abbreviations: BIS, bHLH iridoid synthesis; DAT, Deacetylvindoline 4-O-acetyltransferase; D4H, Desacetoxyvindoline 4-hydroxylase; GBF, G-box binding factor; GES, Geraniol synthase; IS, Iridoid synthase; MIA, Monoterpenoid indole alkaloid; ORCA, Octadecanoid-derivative responsive Catharanthus AP2-domain; RMT, Repressor of MYC2 Target 1; SGD, Strictosidine glucosidase; SLS, Secologanin synthase; STR, Strictosidine synthase; TDC, Tryptophan decarboxylase; 16OMT, 16-hydroxytabersonine O-methyltransferase; 7DLH, 7-deoxyloganic acid hydroxylase.
Paper: Transcription Factors in Alkaloid Engineering. Yasuyuki Yamada, et al. Biomolecules. 2021 Nov;11(11):1719. PMC8615522, F3
Pathway figure: Transcription Factors in Alkaloid Engineering
